Reaction: Hyocholic acid + NADP(+) + H2O = chenodeoxycholate + O2 + NADPH
Not balanced or not checked.
Compounds:
- Hyocholic acid (MNXM1093214; biggM:hyochol)
- NADP(+) (MNXM5; chebi:58349), C21H25N7O17P3, charge -3, SMILES NC(=O)C1=CC=C[N+]([C@@H]2O[C@H](COP(=O)([O-])OP(=O)([O-])OC[C@H]3O[C@@H](N4C=NC5=C4N=CN=C5N)[C@H](OP(=O)([O-])[O-])[C@@H]3O)[C@@H](O)[C@H]2O)=C1
- H2O (WATER; mnx:WATER), H2O, charge 0, SMILES [H]O[H]
- chenodeoxycholate (MNXM727182; chebi:36234), C24H39O4, charge -1, SMILES C[C@H](CCC(=O)[O-])[C@H]1CC[C@H]2[C@@H]3[C@H](O)C[C@@H]4C[C@H](O)CC[C@]4(C)[C@H]3CC[C@]12C
- O2 (MNXM735438; chebi:15379), O2, charge 0, SMILES O=O
- NADPH (MNXM738702; chebi:57783), C21H26N7O17P3, charge -4, SMILES NC(=O)C1=CN([C@@H]2O[C@H](COP(=O)([O-])OP(=O)([O-])OC[C@H]3O[C@@H](N4C=NC5=C4N=CN=C5N)[C@H](OP(=O)([O-])[O-])[C@@H]3O)[C@@H](O)[C@H]2O)C=CC1

The same reaction in each source database:
- BiGG: H2O H2O + Nicotinamide adenine dinucleotide phosphate + Hyocholic acid; gamma-Muricholate = H+ + Nicotinamide adenine dinucleotide phosphate - reduced + O2 O2 + Chenodeoxycholate

Names: Chenodeoxycholic acid 6alpha-hydroxylase

Source identifiers: BiGG CDCA6AH
MetaNetX MNXR155072
